alpha-Pinene (cpd19099) in ModelSEED biochemistry

formula C10H16, charge 0, mass 136.0; SMILES CC1=CCC2CC1C2(C)C; InChIKey GRWFGVWFFZKLTI-UHFFFAOYSA-N

Synonyms: (+-)-2-pinene; (+-)-alpha-pinene; 2,6,6-trimethylbicyclo[3.1.1]hept-2-ene; 2-pinene; acintene A; an alpha-pinene; pin-2(3)-ene; pin-2-ene

KEGG C09880; MetaCyc Alpha-pinene; ChEBI 36740

Formed in:
- Geranyldiphosphate => PPi + alpha-Pinene (rxn49694)
Consumed in:
- O2 + 2 H+ + alpha-Pinene => H2O + Pinocarveol (rxn31510)
- O2 + AH2 + alpha-Pinene <=> H2O + Myrtenol + A (rxn39711)
- O2 + 2 H+ + 2 e- + alpha-Pinene <=> H2O + Pinocarveol (rxn39712)
- NADH + O2 + H+ + alpha-Pinene => H2O + NAD + alpha-Pinene-oxide (rxn39713)